The possible signaling pathways induced by nsPEFs in MSCs
Nanosecond pulsed electric fields enhanced chondrogenic potential of mesenchymal stem cells via JNK/CREB-STAT3 signaling pathway. Tong Ning, et al. Stem Cell Res Ther. 2019;10:45. PMC6346554, F7

Schematic illustration of the possible signaling pathways induced by nsPEFs in MSCs
